Organism: Escherichia coli APEC O1
EC: 2.4.2.43
Specific function: Catalyzes the transfer of the L-Ara4N moiety of the glycolipid undecaprenyl phosphate-alpha-L-Ara4N to lipid A. The modified arabinose is attached to lipid A and is required for resistance to polymyxin and cationic antimicrobial peptides.
Domains: PMT (PF02366)

## Associated metabolites
Lipopolysaccharide; Polymyxin

## Pathways
4-amino-4-deoxy-beta-L-arabinose-lipid A biosynthesis; Cationic antimicrobial peptide (CAMP) resistance (map01503); Lipopolysaccharide biosynthesis (map00540)

## Gene Ontology
Biological process: protein O-linked glycosylation; lipid A biosynthetic process; lipopolysaccharide biosynthetic process
Cellular component: plasma membrane; integral to membrane
Molecular function: mannosyltransferase activity; 4-amino-4-deoxy-L-arabinose transferase activity

## References
PMID 17293413

Protein: Undecaprenyl phosphate-alpha-4-amino-4-deoxy-L-arabinose arabinosyl transferase (gene ARNT, UniProt A1ADA9, HMDBP13765); also called 4-amino-4-deoxy-L-arabinose lipid A transferase, Lipid IV(A) 4-amino-4-deoxy-L-arabinosyltransferase, Undecaprenyl phosphate-alpha-L-Ara4N transferase